# quipazine
Type: synthetic organic

Targets:
5-HT2A receptor [HTR2A] (agonist, full agonist; pKi 6.9; human; PMID 15322733)
5-HT2B receptor [HTR2B] (agonist, full agonist; pKi 7.1; human; PMID 15322733)
5-HT2B receptor [Htr2b] (agonist, full agonist; pKi 6.9; rat; PMID 8450835)
5-HT2C receptor [HTR2C] (agonist, full agonist; pKi 5.9-7.3; human; PMID 15322733, 10217294, 10611640)
5-HT3A [HTR3A] (agonist, partial agonist; pKi 9.5; human; PMID 11489465)
5-HT3AB [HTR3A|HTR3B] (agonist; pKi 9.0; human; PMID 11489465)